Synthesis and degradation of ketone bodies in an unnamed organism
Subsystem of hp26695 (BioModels MODEL2404260001), a genome-scale metabolic model of an unnamed organism. It holds 2 reactions and 3 genes.
The model assigns no subsystems; reactions are grouped by the KEGG pathway of their KEGG reaction, so a group may be only a fragment of its pathway.

- 2 Acetyl-CoA ⇌ Acetoacetyl-CoA + Coenzyme A in the cytosol. Acetyl-CoA C-acetyltransferase (EC 2.3.1.9), encoded by HP0690.
- Acetoacetate + Succinyl-CoA → Acetoacetyl-CoA + Succinate in the cytosol. 3-oxoacid CoA-transferase (Succinyl-CoA: acetoacetate) (EC 2.8.3.5), encoded by scoA and scoB.

Genes: HP0690, scoA, scoB